DUMP biosynthesis in Escherichia coli (strain SE11)

Class: Pyrimidine metabolism

Sub-pathway: dUMP from dCTP (dUTP route)
Step 1 of 2: dCTP deaminase, gene dcd (ECSE_2339), UniProt B6I8D6, EC 3.5.4.13
  dCTP + H2O + H(+) = dUTP + NH4(+) [RHEA:22680]
  Function: Catalyzes the deamination of dCTP to dUTP.
  Evidence for the pathway: by sequence model
Step 2 of 2: Deoxyuridine 5'-triphosphate nucleotidohydrolase, gene dut (ECSE_3920), UniProt B6I3L7, EC 3.6.1.23
  dUTP + H2O = dUMP + diphosphate + H(+) [RHEA:10248]
  Cofactors: Mg(2+)
  Evidence for the pathway: by sequence model
